TAOK3
Organism: Homo sapiens
Identifier: Q9H2K8
Protein name: Serine/threonine-protein kinase TAO3

Regulation collected from pathway and interaction resources:
ATM (Serine-protein kinase ATM) activates TAOK3 [ACSN, NCI-PID, PhosphoSite, SPIKE, Wang, dbPTM, iPTMnet; PMID 15140942, 18855897, 20506250, 21614932, 10848581, 17396146, 17525332, 18669648, 18691976, 19369195, 19690332]
ATR (Serine/threonine-protein kinase ATR) acts on TAOK3 [SPIKE; PMID 17478428]
ERN1 (Serine/threonine-protein kinase/endoribonuclease IRE1) acts on TAOK3 [HPRD, Lit-BM-17, PhosphoPoint; PMID 11278723]
SLK (STE20-like serine/threonine-protein kinase) acts on TAOK3 [HPRD, PhosphoSite, iPTMnet; PMID 10559204]
TAOK3 (Serine/threonine-protein kinase TAO3) activates TAOK3 [HPRD, PhosphoSite, SIGNOR; PMID 10559204]
Signalling regulators without a cited paper, each activates TAOK3: CACNA1C, PSEN1, TYMS [KEGG]
Phosphorylation at Thr181 by TAOK3 [KEA, SIGNOR; PMID 10559204]; SLK [HPRD, KEA, PhosphoSite; PMID 10559204]
Phosphorylation at Tyr183 by TAOK3 [KEA, SIGNOR; PMID 10559204]; SLK [HPRD, KEA; PMID 10559204]
Phosphorylation at Ser324 by ATM [NCI-PID, dbPTM; PMID 10848581, 17396146, 17525332, 18669648, 18691976, 19369195, 19690332]
Phosphorylation at Ser359 by ATM [PhosphoSite]
Phosphorylation at Ser551 by ATM [PhosphoSite]

Intercellular roles and location: intracellular, plasma membrane, receptor
SignaLink pathways: Receptor tyrosine kinase